MNXR160973: Phospholipase A2 (16:1(9Z)/18:1(9Z)) (phosphatidylethanolamine)

Reaction: Phosphatidylethanolamine(16:1(9Z)/18:1(9Z)) + H2O = (9Z)-octadecenoate + a 1-acyl-sn-glycero-3-phosphoethanolamine (n-C16:1)
Not balanced or not checked.
Compounds:
- Phosphatidylethanolamine(16:1(9Z)/18:1(9Z)) (MNXM1093858; biggM:pe1619Z1819Z)
- H2O (WATER; mnx:WATER), H2O, charge 0, SMILES [H]O[H]
- (9Z)-octadecenoate (MNXM1364393; chebi:30823), C18H33O2, charge -1, SMILES CCCCCCCC/C=C\CCCCCCCC(=O)[O-]
- a 1-acyl-sn-glycero-3-phosphoethanolamine (n-C16:1) (MNXM6601; metacycM:CPD0-2151), C21H42NO7P, charge 0, SMILES CCCCCCCCC=CCCCCCC(=O)OC[C@@H](O)COP(=O)([O-])OCC[NH3+]

The same reaction in each source database:
- BiGG PLA2PE_HDE_OLE_c (Phospholipase A2 (16:1(9Z)/18:1(9Z)) (phosphatidylethanolamine)): H+ + Octadecenoate (n-C18:1) + 1-Acyl-sn-glycero-3-phosphoethanolamine (n-C16:1) = H2O H2O + Phosphatidylethanolamine(16:1(9Z)/18:1(9Z))
